A compound

[Properties]
  Formula: C18H27OR

[Reactions]
  alpha-Linolenoyl-[glycerolipid] + 2 Ferrocytochrome b5 + Oxygen + 2 H+ <=> this compound + 2 Ferricytochrome b5 + 2 H2O (R11645, EC 1.14.19.12)

This compound is Coniferonoyl-[glycerolipid].
KEGG compound C21532
Also called: (5Z,9Z,12Z,15Z)-Octadeca-5,9,12,15-tetraenoyl-[glycerolipid]

[Comment]
  Generic compound in reaction hierarchy

[Cross-references]
  PubChem: 336445170
